MNXR169968: reaction in the MetaNetX namespace

Reaction: UDP + H(+) + 2-hydroxy-17beta-estradiol 3-O-(beta-D-glucuronate) = UDP-alpha-D-glucuronate + 2-hydroxy-17beta-estradiol
Mass and charge balanced.
Compounds:
- UDP (MNXM1102128; chebi:58223), C9H11N2O12P2, charge -3, SMILES O=C1C=CN([C@@H]2O[C@H](COP(=O)([O-])OP(=O)([O-])[O-])[C@@H](O)[C@H]2O)C(=O)N1
- H(+) (MNXM1; mnx:PROTON), H, charge 1, SMILES [H+]
- 2-hydroxy-17beta-estradiol 3-O-(beta-D-glucuronate) (MNXM745105; chebi:136931), C24H31O9, charge -1, SMILES C[C@]12CC[C@@H]3C4=C(C=C(O[C@@H]5O[C@H](C(=O)[O-])[C@@H](O)[C@H](O)[C@H]5O)C(O)=C4)CC[C@H]3[C@@H]1CC[C@@H]2O
- UDP-alpha-D-glucuronate (MNXM1104890; chebi:58052), C15H19N2O18P2, charge -3, SMILES O=C1C=CN([C@@H]2O[C@H](COP(=O)([O-])OP(=O)([O-])O[C@H]3O[C@H](C(=O)[O-])[C@@H](O)[C@H](O)[C@H]3O)[C@@H](O)[C@H]2O)C(=O)N1
- 2-hydroxy-17beta-estradiol (MNXM733546; chebi:28744), C18H24O3, charge 0, SMILES C[C@]12CC[C@@H]3C4=C(C=C(O)C(O)=C4)CC[C@H]3[C@@H]1CC[C@@H]2O

The same reaction in each source database:
- Rhea 53004: 2-hydroxy-17beta-estradiol + UDP-alpha-D-glucuronate = 2-hydroxy-17beta-estradiol 3-O-(beta-D-glucuronate) + UDP + H(+)
